A KEGG ortholog group

## Reactions catalysed
  4-Aminobutanoate + Pyruvate <=> Succinate semialdehyde + L-Alanine (R10178)

## Pathways
  Alanine, aspartate and glutamate metabolism (map00250)
  Butanoate metabolism (map00650)
  Metabolic pathways (map01100)
  Microbial metabolism in diverse environments (map01120)

## Modules
  GABA (gamma-Aminobutyrate) shunt (M00027)

## Functional classification
  Enzymes > 2. Transferases > 2.6  Transferring nitrogenous groups > 2.6.1  Transaminases > 2.6.1.96  this ortholog

The ortholog described above: 4-aminobutyrate---pyruvate transaminase
KEGG ortholog K16871
Symbol: POP2
EC: 2.6.1.96

## Genes in model organisms
  Arabidopsis thaliana (thale cress): POP2
  Oryza sativa japonica (Japanese rice): GABA-T, 4336982, OsJ_16145, OsJ_26408

## Cross-references
  COG: COG0161

## References
  Palanivelu R et al. Pollen tube growth and guidance is regulated by POP2, an Arabidopsis gene that controls GABA levels. Cell 114:47-59 (2003) doi:10.1016/S0092-8674(03)00479-3
